Published model iPP668: Reactions with no subsystem
Organism: an organism that the file does not name
133 reactions.

- 2 accoa => aacoa + coa in the cytoplasm. ACACT1, no gene assigned.
- accoa + atp + hco3 <=> adp + h + malcoa + pi in the cytoplasm. ACCOACr, no gene assigned.
- acon-T + amet => acon5m + ahcys in the cytoplasm. Trans aconitate 3 methyltransferase, no gene assigned.
- ala-D + h2o + o2 <=> h2o2 + nh4 + pyr in the cytoplasm. ALADO, no gene assigned.
- etoh + nad => acald + h + nadh in the cytoplasm. ALCD2if, no gene assigned.
- h2o + nad + pacald => 2 h + nadh + pac in the cytoplasm. ALDD19x, no gene assigned.
- alltn + h2o <=> alltt + h in the cytoplasm. ALLTNr, no gene assigned.
- metoh + o2 => fald + h2o2 in the glyoxysome. AOD, no gene assigned.
- fald + xu5p-D <=> dha + g3p in the glyoxysome. DAS, no gene assigned.
- ap4a + h2o <=> 2 adp + 2 h in the cytoplasm. AP4AHr, no gene assigned.
- btd-RR + nad <=> actn-R + h + nadh in the cytoplasm. BTDD__RR, no gene assigned.
- achms + cys-L => ac + cyst-L + h in the cytoplasm. CYSTGS, no gene assigned.
- atp + dha => adp + dhap + 2 h in the cytoplasm. DAK, no gene assigned.
- dhap + 0.05956 hdcoa + 0.41044 ocdycacoa + 0.33054 odecoa + 0.16654 pmtcoa + 0.03292 stcoa => 1agly3p_PP + coa in the cytoplasm. GAT2_PP, no gene assigned.
- 1agly3p_PP + h + nadph => 1ag3p_PP + nadp in the cytoplasm. ADHAPR_PP, no gene assigned.
- 1ag3p_PP + 0.05956 hdcoa + 0.41044 ocdycacoa + 0.33054 odecoa + 0.16654 pmtcoa + 0.03292 stcoa => coa + pa_PP in the cytoplasm. AGAT_PP, no gene assigned.
- 1.701 13BDglcn [cytoplasm] + 0.349 ala-L [cytoplasm] + 0.051 amp [cytoplasm] + 0.22 arg-L [cytoplasm] + 0.143 asn-L [cytoplasm] + 0.143 asp-L [cytoplasm] + 20.4 atp [cytoplasm] + 1e-06 camp [cytoplasm] + 1e-06 chitin [cytoplasm] + 0.0001 clpn_PP [mitochondria] + 0.05 cmp [cytoplasm] + 1e-06 coa [cytoplasm] + 0.0049 cys-L [cytoplasm] + 0.00118 damp [cytoplasm] + 0.000822 dcmp [cytoplasm] + 0.000822 dgmp [cytoplasm] + 0.00118 dtmp [cytoplasm] + 0.0007 epist [cytoplasm] + 0.0388 ergst [cytoplasm] + 1e-06 fad [cytoplasm] + 0.0007 fecost [cytoplasm] + 0.303 gln-L [cytoplasm] + 0.303 glu-L [cytoplasm] + 0.233 gly [cytoplasm] + 0.1689 glycogen [cytoplasm] + 0.051 gmp [cytoplasm] + 1e-06 gthrd [cytoplasm] + 20.4 h2o [cytoplasm] + 0.0585 his-L [cytoplasm] + 0.135 ile-L [cytoplasm] + 0.0002 lanost [cytoplasm] + 0.228 leu-L [cytoplasm] + 0.207 lys-L [cytoplasm] + 0.025 met-L [cytoplasm] + 1e-06 nad [cytoplasm] + 0.05 orn [cytoplasm] + 8e-05 pa_PP [cytoplasm] + 0.0072 pc_PP [cytoplasm] + 0.0039 pe_PP [cytoplasm] + 0.099 phe-L [cytoplasm] + 1e-06 pheme [mitochondria] + 0.12 pro-L [cytoplasm] + 8e-05 ps_PP [cytoplasm] + 0.0002 ptd1ino_PP [cytoplasm] + 1e-06 q6 [mitochondria] + 0.21 ser-L [cytoplasm] + 1e-06 thf [cytoplasm] + 1e-06 thm [cytoplasm] + 0.189 thr-L [cytoplasm] + 0.0096 tre [cytoplasm] + 0.0356 triglyc_PP [cytoplasm] + 0.0457 trp-L [cytoplasm] + 0.0696 tyr-L [cytoplasm] + 0.067 ump [cytoplasm] + 0.182 val-L [cytoplasm] + 0.002 zymst [cytoplasm] => 20.4 adp [cytoplasm] + 20.4 h [cytoplasm] + 20.4 pi [cytoplasm]. BIOMASS, no gene assigned.
- h2o + pa_PP => 12dgr_PP + pi in the cytoplasm. DAGPYP_PP, no gene assigned.
- 12dgr_PP + cdpchol => cmp + h + pc_PP in the cytoplasm. DAGCPT_PP, no gene assigned.
- h2o + 0.5 pc_PP => 0.5 g3pc + h + 0.16654 hdca + 0.05956 hdcea + 0.03292 ocdca + 0.33054 ocdcea + 0.41044 ocdcya in the cytoplasm. PLBPC_PP, no gene assigned.
- h2o + pc_PP => chol + h + pa_PP in the cytoplasm. PLD_PP, no gene assigned.
- ctp + h + pa_PP <=> cdpdag_PP + ppi in the cytoplasm. DASYN_PP, no gene assigned.
- cdpdag_PP + inost => cmp + h + ptd1ino_PP in the cytoplasm. PINOS_PP, no gene assigned.
- cer1_24 + ptd1ino_PP => 12dgr_PP + ipc124_PP in the cytoplasm. IPCS124_PP, no gene assigned.
- 12dgr_PP + cdpea <=> cmp + h + pe_PP in the cytoplasm. ETHAPT_PP, no gene assigned.
- amet + pe_PP => ahcys + h + ptdmeeta_PP in the cytoplasm. PETOHM_PP, no gene assigned.
- amet + ptdmeeta_PP => ahcys + h + ptd2meeta_PP in the cytoplasm. MFAPS_PP, no gene assigned.
- amet + ptd2meeta_PP => ahcys + h + pc_PP in the cytoplasm. PMETM_PP, no gene assigned.
- 12dgr_PP + 0.05956 hdcoa + 0.41044 ocdycacoa + 0.33054 odecoa + 0.16654 pmtcoa + 0.03292 stcoa => coa + triglyc_PP in the cytoplasm. TRIGS_PP, no gene assigned.
- h2o + triglyc_PP => 12dgr_PP + h + 0.16654 hdca + 0.05956 hdcea + 0.03292 ocdca + 0.33054 ocdcea + 0.41044 ocdcya in the cytoplasm. TAGL_PP, no gene assigned.
- h2o + ipc124_PP => cer1_24 + h + mi1p-D in the cytoplasm. IPC124PLC_PP, no gene assigned.
- cer1_24 + h + nadph + o2 => cer2_24 + h2o + nadp in the cytoplasm. Ceramide 1 hydroxylase  24C, no gene assigned.
- cer2_24 + ptd1ino_PP => 12dgr_PP + ipc224_PP in the cytoplasm. IPCS224_PP, no gene assigned.
- h2o + ipc224_PP => cer2_24 + h + mi1p-D in the cytoplasm. IPC224PLC_PP, no gene assigned.
- cer1_24 + h + nadph + o2 => cer2'_24 + h2o + nadp in the cytoplasm. CERS2_SQUOT_24, no gene assigned.
- cer1_26 + ptd1ino_PP => 12dgr_PP + ipc126_PP in the cytoplasm. IPCS126_PP, no gene assigned.
- h2o + ipc126_PP => cer1_26 + h + mi1p-D in the cytoplasm. IPC126PLC_PP, no gene assigned.
- cer1_26 + h + nadph + o2 => cer2_26 + h2o + nadp in the cytoplasm. Ceramide 1 hydroxylase  26C, no gene assigned.
- cer2_26 + ptd1ino_PP => 12dgr_PP + ipc226_PP in the cytoplasm. IPCS226_PP, no gene assigned.
- h2o + ipc226_PP => cer2_26 + h + mi1p-D in the cytoplasm. IPC226PLC_PP, no gene assigned.
- cer1_26 + h + nadph + o2 => cer2'_26 + h2o + nadp in the cytoplasm. CERS2_SQUOT_26, no gene assigned.
- cer3_24 + ptd1ino_PP => 12dgr_PP + ipc324_PP in the cytoplasm. IPCS324_PP, no gene assigned.
- h2o + ipc324_PP => cer3_24 + h + mi1p-D in the cytoplasm. IPC324PLC_PP, no gene assigned.
- cer3_26 + ptd1ino_PP => 12dgr_PP + ipc326_PP in the cytoplasm. IPCS326_PP, no gene assigned.
- h2o + ipc326_PP => cer3_26 + h + mi1p-D in the cytoplasm. IPC326PLC_PP, no gene assigned.
- mipc124_PP + ptd1ino_PP => 12dgr_PP + mip2c124_PP in the cytoplasm. MIP2CS124_PP, no gene assigned.
- h2o + mip2c124_PP => cer1_24 + h + man2mi1p-D in the cytoplasm. MIP2C124PLC_PP, no gene assigned.
- mipc126_PP + ptd1ino_PP => 12dgr_PP + mip2c126_PP in the cytoplasm. MIP2CS126_PP, no gene assigned.
- h2o + mip2c126_PP => cer1_26 + h + man2mi1p-D in the cytoplasm. MIP2C126PLC_PP, no gene assigned.
- mipc224_PP + ptd1ino_PP => 12dgr_PP + mip2c224_PP in the cytoplasm. MIP2CS224_PP, no gene assigned.
- h2o + mip2c224_PP => cer2_24 + h + man2mi1p-D in the cytoplasm. MIP2C224PLC_PP, no gene assigned.
- mipc226_PP + ptd1ino_PP => 12dgr_PP + mip2c226_PP in the cytoplasm. MIP2CS226_PP, no gene assigned.
- h2o + mip2c226_PP => cer2_26 + h + man2mi1p-D in the cytoplasm. MIP2C226PLC_PP, no gene assigned.
- mipc324_PP + ptd1ino_PP => 12dgr_PP + mip2c324_PP in the cytoplasm. MIP2CS324_PP, no gene assigned.
- h2o + mip2c324_PP => cer3_24 + h + man2mi1p-D in the cytoplasm. MIP2C324PLC_PP, no gene assigned.
- mipc326_PP + ptd1ino_PP => 12dgr_PP + mip2c326_PP in the cytoplasm. MIP2CS326_PP, no gene assigned.
- h2o + mip2c326_PP => cer3_26 + h + man2mi1p-D in the cytoplasm. MIP2C326PLC_PP, no gene assigned.
- atp + ptd1ino_PP => adp + h + ptd3ino_PP in the cytoplasm. PIN3K_PP, no gene assigned.
- atp + ptd3ino_PP => adp + h + ptd135bp_PP in the cytoplasm. PI3P5K_PP, no gene assigned.
- h2o + ptd135bp_PP => pi + ptd3ino_PP in the cytoplasm. PI35BP5P_PP, no gene assigned.
- atp + ptd1ino_PP => adp + h + ptd4ino_PP in the cytoplasm. PIN4K_PP, no gene assigned.
- atp + ptd4ino_PP => adp + h + ptd145bp_PP in the cytoplasm. PI4P5K_PP, no gene assigned.
- h2o + ptd145bp_PP => pi + ptd4ino_PP in the cytoplasm. PI45BP5P_PP, no gene assigned.
- h2o + ptd145bp_PP => 12dgr_PP + h + mi145p in the cytoplasm. PI45BPP_PP, no gene assigned.
- cdpdag_PP + ser-L <=> cmp + h + ps_PP in the cytoplasm. PSERS_PP, no gene assigned.
- ctp + h + pa_PP <=> cdpdag_PP + ppi in the mitochondria. DASYNm_PP, no gene assigned.
- cdpdag_PP + glyc3p <=> cmp + h + pgp_PP in the mitochondria. CDPDGPm_PP, no gene assigned.
- h2o + pgp_PP => pg_PP + pi in the mitochondria. PGPPAm_PP, no gene assigned.
- cdpdag_PP + pg_PP => clpn_PP + cmp + h in the mitochondria. CLPNSm_PP, no gene assigned.
- cdpdag_PP + ser-L <=> cmp + h + ps_PP in the mitochondria. PSERSm_PP, no gene assigned.
- h + ps_PP => co2 + pe_PP in the mitochondria. PSERDm_PP, no gene assigned.
- dhf + h + nadph => nadp + thf in the cytoplasm. DHFRi, no gene assigned.
- 2 ficytc + lac-D => 2 focytc + pyr in the mitochondria. D__LACDm, no gene assigned.
- e4p + h2o + 2 nad <=> 3 h + 2 nadh + ohpb in the cytoplasm. E4PDH, no gene assigned.
- epistest_PP + h2o => epist + h + 0.16654 hdca + 0.05956 hdcea + 0.03292 ocdca + 0.33054 ocdcea + 0.41044 ocdcya in the extracellular. EPISTESTH_PPe, no gene assigned.
- ergstest_PP + h2o => ergst + h + 0.16654 hdca + 0.05956 hdcea + 0.03292 ocdca + 0.33054 ocdcea + 0.41044 ocdcya in the extracellular. ERGSTESTH_PPe, no gene assigned.
- h2o + myrsACP <=> ACP + h + ttdca in the cytoplasm. FA140ACPH, no gene assigned.
- h2o + tdeACP <=> ACP + h + ttdcea in the cytoplasm. FA141ACPH, no gene assigned.
- 8 coa + 8 h2o + 8 nad + 2 nadph + 8 o2 + ocdycacoa => 9 accoa + 8 h2o2 + 6 h + 8 nadh + 2 nadp in the glyoxysome. FAO182p_even_FLASHeven, no gene assigned.
- 8 coa + 8 h2o + 8 nad + nadph + 7 o2 + ocdycacoa => 9 accoa + 7 h2o2 + 7 h + 8 nadh + nadp in the glyoxysome. FAO182p_even_FLASHodd, no gene assigned.
- 8 coa + 8 h2o + 8 nad + 6 o2 + ocdycacoa => 9 accoa + 6 h2o2 + 8 h + 8 nadh in the glyoxysome. FAO182p_odd_FLASHodd, no gene assigned.
- fecostest_PP + h2o => fecost + h + 0.16654 hdca + 0.05956 hdcea + 0.03292 ocdca + 0.33054 ocdcea + 0.41044 ocdcya in the extracellular. FECOSTESTH_PPe, no gene assigned.
- glu5sa <=> 1pyr5c + h2o + h in the cytoplasm. G5SADr, no gene assigned.
- glyc3p + 0.05956 hdcoa + 0.41044 ocdycacoa + 0.33054 odecoa + 0.16654 pmtcoa + 0.03292 stcoa => 1ag3p_PP + coa in the cytoplasm. GAT1_PP, no gene assigned.
- akg + h + nadph + nh4 => glu-L + h2o + nadp in the cytoplasm. GLUDyi, no gene assigned.
- gthox + h + nadph => 2 gthrd + nadp in the cytoplasm. GTHO, no gene assigned.
- aspsa + h + nadph => hom-L + nadp in the cytoplasm. HSDyi, no gene assigned.
- h2o + lanostest_PP => h + 0.16654 hdca + 0.05956 hdcea + lanost + 0.03292 ocdca + 0.33054 ocdcea + 0.41044 ocdcya in the extracellular. LANOSTESTH_PPe, no gene assigned.
- 1agpc_PP + 0.05956 hdcoa + 0.41044 ocdycacoa + 0.33054 odecoa + 0.16654 pmtcoa + 0.03292 stcoa => coa + pc_PP in the cytoplasm. LPCAT_PP, no gene assigned.
- dagpy_PP + h2o => h + pa_PP + pi in the cytoplasm. LPP_PP, no gene assigned.
- h2o + mipc124_PP => cer1_24 + h + manmi1p-D in the cytoplasm. MIPC124PLC_PP, no gene assigned.
- h2o + mipc126_PP => cer1_26 + h + manmi1p-D in the cytoplasm. MIPC126PLC_PP, no gene assigned.
- h2o + mipc224_PP => cer2_24 + h + manmi1p-D in the cytoplasm. MIPC224PLC_PP, no gene assigned.
- h2o + mipc226_PP => cer2_26 + h + manmi1p-D in the cytoplasm. MIPC226PLC_PP, no gene assigned.
- h2o + mipc324_PP => cer3_24 + h + manmi1p-D in the cytoplasm. MIPC324PLC_PP, no gene assigned.
- h2o + mipc326_PP => cer3_26 + h + manmi1p-D in the cytoplasm. MIPC326PLC_PP, no gene assigned.
- h + man6p + nadph => mnt1p + nadp in the cytoplasm. MN6PR, no gene assigned.
- h2o + mnt1p => mnt + pi in the cytoplasm. MN1PP, no gene assigned.
- mnt + nad => h + man + nadh in the cytoplasm. MNDH, no gene assigned.
- h + nadh + q6 => nad + q6h2 in the mitochondria. NADH2__u6m, no gene assigned.
- fadh2 + q6 <=> fad + q6h2 in the mitochondria. SUCD3__u6m, no gene assigned.
- h2o + ncam <=> nac + nh4 in the cytoplasm. NNAMr, no gene assigned.
- atp + h + nicrnt => dnad + ppi in the cytoplasm. NNAT, no gene assigned.
- cbp + orn => citr-L + h + pi in the cytoplasm. OCBTi, no gene assigned.
- dhlam + nad => h + lpam + nadh in the mitochondria. PDHcm, no gene assigned.
- h2o + pydx5p => pi + pydx in the cytoplasm. PDXPHT, no gene assigned.
- h2o + o2 + phe-D <=> h2o2 + nh4 + phpyr in the cytoplasm. PHEDO, no gene assigned.
- atp + ptd1ino_PP => adp + h + ptd4ino_PP in the nucleus. PIN4Kn_PP, no gene assigned.
- h2o + 0.5 ptd1ino_PP => 0.5 g3pi + h + 0.16654 hdca + 0.05956 hdcea + 0.03292 ocdca + 0.33054 ocdcea + 0.41044 ocdcya in the extracellular. PLBP1I_PPe, no gene assigned.
- h2o + 0.5 pc_PP => 0.5 g3pc + h + 0.16654 hdca + 0.05956 hdcea + 0.03292 ocdca + 0.33054 ocdcea + 0.41044 ocdcya in the extracellular. PLBPC_PPe, no gene assigned.
- prfp => prlp in the cytoplasm. PRMICIi, no gene assigned.
- pep + skm5p => 3psme + pi in the cytoplasm. PSCVTi, no gene assigned.
- h + ps_PP => co2 + pe_PP in the Golgi. PSERDg_PP, no gene assigned.
- h + ps_PP => co2 + pe_PP in the vacuole. PSERDv_PP, no gene assigned.
- his-L + pydxn => 4ahmmp in the cytoplasm. PYMDSYN, no gene assigned.
- 3dhsk + h + nadph => nadp + skm in the cytoplasm. SHK3D, no gene assigned.
- h2o2 + trdrd <=> 2 h2o + trdox in the mitochondria. Hydrogen peroxide reductase  thioredoxin   mitochondrial (EC 1.11.1.15, 1.11.1.16), no gene assigned.
- h2o2 + trdrd => 2 h2o + trdox in the nucleus. Thioredoxin  nuclear  irreversible (EC 1.11.1.15, 1.11.1.16), no gene assigned.
- h2o2 + trdrd <=> 2 h2o + trdox in the glyoxysome. Hydrogen peroxide reductase  thioredoxin   peroxisomal (EC 1.11.1.15, 1.11.1.16), no gene assigned.
- achms + cys-L + gly + h + xu5p-D => 4abut + 4mpetz + ac + co2 + 3 h2o + nh4 + pyr in the cytoplasm. THZPSN1_PP, no gene assigned.
- achms + cys-L + gly + h + r5p => 4abut + 4mpetz + ac + co2 + 3 h2o + nh4 + pyr in the cytoplasm. THZPSN2_PP, no gene assigned.
- h2o + 2 h + urdglyc <=> co2 + glx + 2 nh4 in the cytoplasm. UGLYCHr, no gene assigned.
- h2o + zymstest_PP => h + 0.16654 hdca + 0.05956 hdcea + 0.03292 ocdca + 0.33054 ocdcea + 0.41044 ocdcya + zymst in the extracellular. ZYMSTESTH_PPe, no gene assigned.
- epist + 0.05956 hdcoa + 0.41044 ocdycacoa + 0.33054 odecoa + 0.16654 pmtcoa + 0.03292 stcoa => coa + epistest_PP in the cytoplasm. EPISTAT_PP, no gene assigned.
- epistest_PP + h2o => epist + h + 0.16654 hdca + 0.05956 hdcea + 0.03292 ocdca + 0.33054 ocdcea + 0.41044 ocdcya in the cytoplasm. EPISTESTH_PP, no gene assigned.
- ergst + 0.05956 hdcoa + 0.41044 ocdycacoa + 0.33054 odecoa + 0.16654 pmtcoa + 0.03292 stcoa => coa + ergstest_PP in the cytoplasm. ERGSTAT_PP, no gene assigned.
- ergstest_PP + h2o => ergst + h + 0.16654 hdca + 0.05956 hdcea + 0.03292 ocdca + 0.33054 ocdcea + 0.41044 ocdcya in the cytoplasm. ERGSTESTH_PP, no gene assigned.
- fecost + 0.05956 hdcoa + 0.41044 ocdycacoa + 0.33054 odecoa + 0.16654 pmtcoa + 0.03292 stcoa => coa + fecostest_PP in the cytoplasm. FECOSTAT_PP, no gene assigned.
- fecostest_PP + h2o => fecost + h + 0.16654 hdca + 0.05956 hdcea + 0.03292 ocdca + 0.33054 ocdcea + 0.41044 ocdcya in the cytoplasm. FECOSTESTH_PP, no gene assigned.
- 0.05956 hdcoa + lanost + 0.41044 ocdycacoa + 0.33054 odecoa + 0.16654 pmtcoa + 0.03292 stcoa => coa + lanostest_PP in the cytoplasm. LANOSTAT_PP, no gene assigned.
- h2o + lanostest_PP => h + 0.16654 hdca + 0.05956 hdcea + lanost + 0.03292 ocdca + 0.33054 ocdcea + 0.41044 ocdcya in the cytoplasm. LANOSTESTH_PP, no gene assigned.
- 0.05956 hdcoa + 0.41044 ocdycacoa + 0.33054 odecoa + 0.16654 pmtcoa + 0.03292 stcoa + zymst => coa + zymstest_PP in the cytoplasm. ZYMSTAT_PP, no gene assigned.
- h2o + zymstest_PP => h + 0.16654 hdca + 0.05956 hdcea + 0.03292 ocdca + 0.33054 ocdcea + 0.41044 ocdcya + zymst in the cytoplasm. ZYMSTESTH_PP, no gene assigned.